Reaction: 4 FADH2 (MNXM1105762) + all-trans-4,4'-diapolycopene (MNXM1810) + 8 H(+) (MNXM1) = 4 FAD (MNXM1364149) + 15-cis-4,4'-diapophytoene (MNXM728147)
Mass and charge balanced.
Compounds:
- FADH2 (MNXM1105762; chebi:58307), C27H33N9O15P2, charge -2, SMILES CC1=CC2=C(C=C1C)N(C[C@H](O)[C@H](O)[C@H](O)COP(=O)([O-])OP(=O)([O-])OC[C@H]1O[C@@H](N3C=NC4=C3N=CN=C4N)[C@H](O)[C@@H]1O)C1=C(N2)C(=O)NC(=O)N1
- all-trans-4,4'-diapolycopene (MNXM1810; chebi:62449), C30H40, charge 0, SMILES CC(C)=C/C=C/C(C)=C/C=C/C(C)=C/C=C/C=C(C)/C=C/C=C(C)/C=C/C=C(C)C
- H(+) (MNXM1; mnx:PROTON), H, charge 1, SMILES [H+]
- FAD (MNXM1364149; chebi:57692), C27H33N9O15P2, charge 0, SMILES CC1=CC2=C(C=C1C)N(C[C@H](O)[C@H](O)[C@H](O)COP(=O)(O)OP(=O)(O)OC[C@H]1O[C@@H](N3C=NC4=C3N=CN=C4N)[C@H](O)[C@@H]1O)C1=NC(=O)NC(=O)C1=N2
- 15-cis-4,4'-diapophytoene (MNXM728147; chebi:62738), C30H48, charge 0, SMILES CC(C)=CCC/C(C)=C/CC/C(C)=C/C=C\C=C(/C)CC/C=C(\C)CCC=C(C)C

The same reaction in each source database:
- KEGG: 4,4'-Diapophytoene + 4 FAD <=> 4,4'-Diapolycopene + 4 FADH2
- MetaCyc: 4 H+ + 15-cis-4,4'-diapophytoene + 4 FAD = all-trans-4,4'-diapolycopene + 4 FADH2
- Rhea: 15-cis-4,4'-diapophytoene + 4 FAD + 4 H(+) = all-trans-4,4'-diapolycopene + 4 FADH2
- ModelSEED: 4 FAD + Dehydrosqualene = 4 FADH2 + 4,4'-Diapolycopene

Names: 4,4'-diapophytoene:FAD oxidoreductase; 15-cis-4,4'-diapophytoene:FAD oxidoreductase; 4,4'-diapophytoene desaturase; CrtN; R09690; dehydrosqualene desaturase; 4,4'-diapophytoene desaturase (4,4'-diapolycopene-forming)
EC numbers: 1.3.8.2 (4,4'-diapophytoene desaturase (4,4'-diapolycopene-forming))
Source identifiers: KEGG R09690, MetaCyc RXN-12224, Rhea 31391, ModelSEED rxn16536
MetaNetX MNXR192260
